Anthracene-9,10-dihydrodiol <=> 9,10-Dihydroxyanthracene + 2 H+
KEGG reaction R07688

## Equation
Anthracene-9,10-dihydrodiol <=> 9,10-Dihydroxyanthracene + 2 H+

## Compounds
- H+ (C00080, H)
- Anthracene-9,10-dihydrodiol (C16205, C14H12O2)
- 9,10-Dihydroxyanthracene (C16206, C14H10O2)

## Substrate-product pairs
- Anthracene-9,10-dihydrodiol / 9,10-Dihydroxyanthracene (RC02093)

## Pathways
- Polycyclic aromatic hydrocarbon degradation (map00624)
- Microbial metabolism in diverse environments (map01120)

## Enzymes
- (EC 1.1.-.-)

## Comment
- cis-9,10-dihydroanthracene-9,10-diol dehydrogenase
